MNXR148643: 3alpha-hydroxy-5beta-androstan-17-one:NADP+ oxidoreductase (B-specific)

Reaction: H(+) (MNXM1) + 5beta-androstane-3,17-dione (MNXM727351) + NADPH (MNXM738702) = NADP(+) (MNXM5) + 3alpha-hydroxy-5beta-androstan-17-one (MNXM732617)
Mass and charge balanced.
EC numbers: 1.1.1.184 (carbonyl reductase (NADPH)); 1.1.1.209 (3(or 17)alpha-hydroxysteroid dehydrogenase); 1.1.1.213 (3alpha-hydroxysteroid dehydrogenase (Re-specific)); 1.1.1.50 (3alpha-hydroxysteroid 3-dehydrogenase (Si-specific))

The same reaction in each source database:
- KEGG R04310 (3alpha-hydroxy-5beta-androstan-17-one:NADP+ oxidoreductase (B-specific)): Etiocholanolone + NADP+ <=> 5beta-Androstane-3,17-dione + NADPH + H+
- SABIO-RK 4009: NADP+ + 3alpha-Hydroxy-5beta-androstan-17-one = H+ + NADPH + 5beta-Androstane-3,17-dione
- ModelSEED rxn03001 (3alpha-Hydroxy-5beta-androstan-17-one:NADP+ oxidoreductase (B-specific); (B-specific); 3alpha-Hydroxy-5beta-androstan-17-one:NADP+ oxidoreductase; R04310): NADP + Etiocholan-3alpha-ol-17-one = NADPH + H+ + 5beta-Androstane-3,17-dione
